archaetidylserine synthase
KEGG ortholog K19665
Symbol: pssA
EC: 2.7.8.38

Reactions catalysed
- CDP-2,3-bis-(O-geranylgeranyl)-sn-glycerol + L-Serine <=> CMP + 2,3-Bis-(O-geranylgeranyl)-sn-glycero-1-phospho-L-serine (R10255)

Pathways
- Glycerophospholipid metabolism (map00564)
- Biosynthesis of secondary metabolites (map01110)

Functional classification
- Enzymes > 2. Transferases > 2.7  Transferring phosphorus-containing groups > 2.7.8  Transferases for other substituted phosphate groups > 2.7.8.38  archaetidylserine synthase

Cross-references
- COG: COG1183
- GO: 0043761

References
- Morii H and Koga Y. CDP-2,3-Di-O-geranylgeranyl-sn-glycerol:L-serine O-archaetidyltransferase (archaetidylserine synthase) in the methanogenic archaeon Methanothermobacter thermautotrophicus. J Bacteriol 185:1181-9 (2003) doi:10.1128/JB.185.4.1181-1189.2003
